# Il20
Organism: Mus musculus
Protein name: Interleukin-20

Receptors in cell-cell communication lists:
- Il20ra (Interleukin-20 receptor subunit alpha): listed by Baccin 2020, Cain 2020, CellTalkDB, ConnectomeDB2025, NicheNet v1, OmniPath ligrecextra, Skelly 2018, Yuzwa 2016; inferred from the human pair; stimulation; Interleukin; secreted ligand; curators' verdict: not expressed; PMID 12974481, 11163236, 11564763, 12351624, 14580208, 22802649, 17208301, 23331499
- Il20rb: listed by Baccin 2020, Cain 2020, CellTalkDB, ConnectomeDB2025, NicheNet v1, Skelly 2018, Yuzwa 2016; inferred from the human pair; Interleukin; secreted ligand; curators' verdict: not expressed; PMID 12974481, 11163236, 11564763, 12351624, 14580208
- Il22ra1 (Interleukin-22 receptor subunit alpha-1): listed by Baccin 2020, Cain 2020, CellTalkDB, ConnectomeDB2025, NicheNet v1, OmniPath ligrecextra, Skelly 2018; inferred from the human pair; stimulation; Interleukin; secreted ligand; curators' verdict: not expressed; PMID 12974481, 11564763, 12351624, 23331499, 11163236, 17208301
- Il20ra+Il20rb: listed by CellChatDB v2, LIANA mouse consensus; IL10 signalling; secreted signaling; KEGG: mmu04060
- E9Q9A6: listed by OmniPath ligrecextra; stimulation; PMID 14580208, 22232181, 12974481, 11163236, 22802649, 12351624, 17208301, 23331499
- Il20rb+Il22ra1: listed by LIANA mouse consensus
- Il22ra1+Il20rb: listed by CellChatDB v2; IL10 signalling; secreted signaling; KEGG: mmu04060